Pathway figure: Insulin action at a molecular level – 100 years of progress
Paper: Insulin action at a molecular level – 100 years of progress. Morris F. White, et al. Mol Metab. 2021 Oct;52:101304. PMC8551477, F4
Text mining of the figure suggests these Homo sapiens genes: INS, TBC1D1, CBL, GRB2, PDE3B, GCGR, DDT, TG

Caption: Tissue-specific insulin signaling. The insulin receptor is autophosphorylated on multiple tyrosine residues, allowing the docking and activation of multiple signaling molecules, most notably insulin receptor substrate (IRS) proteins. This in turn activates phosphatidylinositol-3-kinase (PI3K) and Akt to mediate the increases in glucose uptake and metabolism as well as changes in protein and lipid metabolism. While the general pathway is similar in all tissues, the final biological effects are specialized to the roles of insulin in muscle (a), liver (b), and adipose tissue (c).
